Complement Pathway
Source: PathBank, through Pathway Commons. Organism: Homo sapiens.
These relations were computed from reaction records, so a cited paper may support only one of the underlying steps.

Binary relations derived from the pathway's reactions:
carbohydrate affects MASP1, MASP2, MBL2.
Found in complexes with one another: C1QA, C1QB, C1QC, C1R, C1S [PMID 938474, 14681455, 18250442, 20548024, 22536204, 26489954 and 4 more].
Found in complexes with one another: C5, C6, C7, C8A, C9 [PMID 14681455, 26489954, 26841837, 30552328, 34667172].
Found in complexes with one another: C2, C4B.
Found in complexes with one another: C2, C4B_2.
Found in complexes with one another: C4A, C4B.
Found in complexes with one another: C4A, C4B_2.
Found in complexes with one another: MASP1, MASP2, MBL2.
Found in complexes with one another: C3, CFB.
Each of C1QA, C1QB, C1QC interacts with C4A, C4B, C4B_2, SERPING1.
C1R interacts with C4A, C4B, C4B_2; SERPING1 [PMID 6282262].
C1S interacts with C4A, C4B, C4B_2; SERPING1 [PMID 6604523, 25359215].
C2 interacts with C3 [PMID 3546307]; C4B, C4B_2 [PMID 10946278, 11341920]; C5 [PMID 12878586].
C3 interacts with C4B, C4B_2 [PMID 17051150]; C5 [PMID 11367533, 17051150, 21217642]; CFB [PMID 10610782, 11367533, 17051160, 19255449]; MASP1 [PMID 9719152]; MASP2, MBL2.
C4A interacts with MASP1 [PMID 10946292, 23785123]; MASP2 [PMID 22071314, 23785123, 34290717, 888800000002]; MBL2.
Each of C4B, C4B_2 interacts with C5 [PMID 17051150]; MASP1 [PMID 10946292, 23785123]; MASP2 [PMID 22071314, 23785123, 34290717]; MBL2.
C5 interacts with C6 [PMID 1387399, 2808363, 30552328]; C7 [PMID 1387399, 30552328]; C8A [PMID 30552328]; C9 [PMID 3624872, 30552328]; CFB.
CFB interacts with CFD [PMID 15174051].

Genes (21): C1QA, C1QB, C1QC, C1R, C1S, C2, C3, C4A, C4B, C4B_2, C5, C6, C7, C8A, C9, CFB, CFD, MASP1, MASP2, MBL2, SERPING1
Small molecules (1): carbohydrate